Drug: Azanidazole (USAN/INN)
KEGG drug D03028

[Properties]
  Formula: C10H10N6O2
  Exact mass: 246.0865
  Mol weight: 246.23

[Efficacy]
  Antiprotozoal

[Class]
  Antiparasitic
  DG01884  Imidazole antiprotozoal

[Classification]
  Anatomical Therapeutic Chemical (ATC) classification > G GENITO URINARY SYSTEM AND SEX HORMONES > G01 GYNECOLOGICAL ANTIINFECTIVES AND ANTISEPTICS > G01A ANTIINFECTIVES AND ANTISEPTICS, EXCL. COMBINATIONS WITH CORTICOSTEROIDS > G01AF Imidazole derivatives > G01AF13 Azanidazole
  Anatomical Therapeutic Chemical (ATC) classification > P ANTIPARASITIC PRODUCTS, INSECTICIDES AND REPELLENTS > P01 ANTIPROTOZOALS > P01A AGENTS AGAINST AMOEBIASIS AND OTHER PROTOZOAL DISEASES > P01AB Nitroimidazole derivatives > P01AB04 Azanidazole
  Drug groups > Antiparasitic > DG01884  Imidazole antiprotozoal
  Antimicrobials > Antiparasitics > Agents against Amebiasis and other antiprotozoals > Nitroimidazole derivatives

[Comment]
  Nitroimidazole derivative
  ATC code: G01AF13 P01AB04

[Cross-references]
  CAS: 62973-76-6
  PubChem: 17397183
  LigandBox: D03028
  NIKKAJI: J18.559K
